# NANOS1
Type: protein
Organism: Homo sapiens
Identifier: Q8WY41
Protein name: Nanos homolog 1

Curated causal relations that act on it:
CCR4-NOT complex (complex: CNOT1, CNOT3, CNOT4, CNOT9, CNOT6L, TNKS1BP1, CNOT10, CNOT2, CNOT8, CNOT7, CNOT11, CNOT6) represses the expression of NANOS1 by post transcriptional regulation.
  Evidence (PMID 31320642; Homo sapiens): In addition to its role in bulk mRNA decay, CCR4-NOT can also catalyze the deadenylation or promote translational repression of specific mRNA targets to which it is recruited by RNA binding proteins, such as Nanos, Roquin and Puf/Pumilio proteins